BirA - Alteromonadales
Alteromonadales, RegPrecise 3

Biological process: Biotin biosynthesis
Effector: Biotin
Regulator family: BirA
Regulator type: Transcription factor
Regulation mode: repressor
Genomes: Pseudoalteromonas tunicata D2 (5 genes); Alteromonadales bacterium TW-7 (5 genes); Colwellia psychrerythraea 34H (5 genes); Idiomarina loihiensis L2TR (5 genes); Idiomarina baltica OS145 (5 genes); Pseudoalteromonas haloplanktis TAC125 (1 genes); Glaciecola sp. HTCC2999 (5 genes); Alteromonas macleodii 'Deep ecotype' (5 genes); Pseudoalteromonas atlantica T6c (5 genes)
Most common sites: ATGTAAACT-(16)-CGTTGACAA, TTGTCAACA-(16)-AGTTTACAT, ATGTAAACT-(16)-TGTTGACAA, TTGTCAACG-(16)-AGTTTACAT, ATGTCAACG-(15)-GGTTAACAA, TTGTTAACC-(15)-CGTTGACAT

Regulated gene orthologs, most conserved first:
- bioB (Biotin synthase (EC 2.8.1.6)): 9 of 9 genomes (PTD2_19567, ATW7_13073, CPS_2594, IL1324, OS145_05992, PSHAa1609, GHTCC_010100004698, MADE_02211, Patl_2557)
- bioA (Adenosylmethionine-8-amino-7-oxononanoate aminotransferase (EC 2.6.1.62)): 8 of 9 genomes (PTD2_19562, ATW7_13078, CPS_2593, IL1325, OS145_05987, GHTCC_010100004703, MADE_02212, Patl_2558)
- bioF (8-amino-7-oxononanoate synthase (EC 2.3.1.47)): 8 of 9 genomes (PTD2_19572, ATW7_13068, CPS_2595, IL1323, OS145_05997, GHTCC_010100004693, MADE_02210, Patl_2556)
- bioC (Biotin biosynthesis protein BioC): 8 of 9 genomes (PTD2_19577, ATW7_13063, CPS_2596, IL1322, OS145_06002, GHTCC_010100004688, MADE_02209, Patl_2555)
- bioD (Dethiobiotin synthetase (EC 6.3.3.3)): 8 of 9 genomes (PTD2_19582, ATW7_13058, CPS_2597, IL1321, OS145_06007, GHTCC_010100004683, MADE_02208, Patl_2554)
